A biosynthetic gene cluster
Organism: Staphylococcus hyicus (NCBI taxon 1284)
Biosynthetic class: ribosomal, RiPP
Locus: KY021154.1
Annotation: completeness unknown, quality questionable.

Genes, in cluster order
- hyiA (ARD24445.1; 47 aa, + strand): HyiA. predicted role: biosynthetic, additional; domains Gallidermin, mature_b
- hyiB (ARD24446.1; 997 aa, + strand): HyiB. predicted role: biosynthetic; domains Lant_dehydr_N, Lanthipeptide_LanB_RRE, Lant_dehydr_C
- hyiC (ARD24447.1; 414 aa, + strand): HyiC. predicted role: biosynthetic; domains LANC_like
- hyiD (ARD24448.1; 176 aa, + strand): HyiD. predicted role: biosynthetic, additional; domains Flavoprotein
- hyiP (ARD24449.1; 450 aa, + strand): HyiP. predicted role: biosynthetic, additional; domains Peptidase_S8
- hyiF (ARD24450.1; 229 aa, + strand): HyiF. predicted role: transport
- hyiE (ARD24451.1; 252 aa, + strand): HyiE
- hyiG (ARD24452.1; 231 aa, + strand): HyiG

References: PMID 28285660

This cluster makes hyicin 3682 (MIBiG BGC0001618).

Compounds
- hyicin 3682